Pathway figure: Various signaling pathways modulated by the primary cilium
Paper: A systems-biology approach to understanding the ciliopathy disorders. Ji Eun Lee , et al. Genome Med. 2011;3(9):59-59. PMC3239234, F3
Candidate Homo sapiens genes, from OCR of the figure and alias matching: LRP6, LRP5, CTNNB1, SHH, SMO

Caption: Various signaling pathways modulated by the primary cilium. (a) Platelet-derived growth factor (PDGF) signaling through PDGF receptor αα requires ciliary localization of the receptor to activate downstream targets mediated by the MAP kinase kinase (MEK)-extracellular signal-regulated kinase (ERK) pathway. (b) Canonical Wnt signaling through LRP5/6 and Frizzled (Fzd) is probably inhibited by the primary cilium, whereas the planar cell polarity (PCP) non-canonical pathway requires factors essential for ciliogenesis for activity, probably by mediating cellular polarity and polarized basal body localization, and is then activated by Dishevelled (Dvl) interacting with either Fzd or other PCP components. (c) Binding of Shh to patched 1 (Ptc1) activates Shh signaling by releasing inhibition of smoothened (Smo)-Gli-mediated downstream target gene transcription.
